# hsa-miR-330-5p
Organism: Homo sapiens
Identifier: MIMAT0004693

Regulation collected from pathway and interaction resources:
1. MYCN (N-myc proto-oncogene protein) induces transcription of hsa-miR-330-5p [TransmiR; PMID 27167114]
2. REST (RE1-silencing transcription factor) regulates transcription of hsa-miR-330-5p [TransmiR; PMID 24728992]